Regulon: MetR regulon
Species: Alteromonadales bacterium TW-7
Database: RegPrecise 3
Biological process: Methionine biosynthesis
Effector: Homocysteine
Regulator family: LysR
Regulator locus tag: ATW7_06703
Regulog: MetR - Alteromonadales
Regulator type: Transcription factor
Size: 6 genes in 4 operons
Method: comparative genomics reconstruction; positions are relative to the first gene's start codon

Regulated operons:
- metF-II. Site: CTTGAAAAACTTTCACT at -88 (score 4.7). Genes: metF-II (ATW7_04247): 5,10-methylenetetrahydrofolate reductase, non-orthologous isozyme (EC 1.5.1.20).
- metR. Site: CATGAGAATTATTAAAG at -17 (score 4.7). Genes: metR (ATW7_06703): Homocysteine-responsive transcriptional regulator of methionine metabolism, LysR family.
- metA-metH2-metH. Site: AATGAATAAATTTCATT at -100 (score 5.2). Genes: metA (ATW7_10333): Homoserine O-succinyltransferase (EC 2.3.1.46); metH2 (ATW7_10328): 5-methyltetrahydrofolate--homocysteine methyltransferase (EC 2.1.1.13); metH (ATW7_10323): 5-methyltetrahydrofolate--homocysteine methyltransferase (EC 2.1.1.13).
- glyA. Site: TGTGAAATAGTTTCAAT at -119 (score 4.7). Genes: glyA (ATW7_11040): Serine hydroxymethyltransferase (EC 2.1.2.1).
